A drug

Properties
  Formula: C27H45N5O5
  Exact mass: 519.3421
  Mol weight: 519.68

Efficacy
  Antiviral, Protease inhibitor

Targets
  HCV NS3/4A protease

Pathways of the targets
  Viral genome structure (ko03230)
  Viral replication (ko03240)
  Hepatitis C (ko05160)

Interactions
  CYP inhibition: CYP3A

Class
  Antiviral
  DG03198  Anti-HCV agent
  DG02001  HCV NS3/4A protease inhibitor
  Metabolizing enzyme inhibitor
  DG02852  CYP3A/CYP3A4 inhibitor

Name of this drug: Boceprevir (INN/USAN)
KEGG drug D08876
Also called: Victrelis (TN)

Classification
  Anatomical Therapeutic Chemical (ATC) classification > J ANTIINFECTIVES FOR SYSTEMIC USE > J05 ANTIVIRALS FOR SYSTEMIC USE > J05A DIRECT ACTING ANTIVIRALS > J05AP Antivirals for treatment of HCV infections > J05AP03 Boceprevir
  Drug groups > Antiviral > DG03198  Anti-HCV agent > DG02001  HCV NS3/4A protease inhibitor
  Drug groups > Metabolizing enzyme inhibitor > DG02852  CYP3A/CYP3A4 inhibitor
  Antimicrobials > Antivirals > Polyprotein cleavage inhibitor > HCV NS3/4A inhibitor
  Antimicrobials abbreviations > Antivirals > Polyprotein cleavage inhibitor > HCV NS3/4A inhibitor
  New drug approvals in the USA [br08319.html] > New molecular entities and new therapeutic biological products
  New drug approvals in Europe [br08329.html] > European public assessment reports (EPAR) authorised medicine
  New drug approvals in the USA, Europe and Japan [br08328.html] > Approval dates by FDA, EMA and PMDA
  Drug metabolizing enzymes and transporters [br08309.html] > Drug metabolizing enzymes

Comment
  ATC code: J05AP03

Cross-references
  CAS: 394730-60-0
  PubChem: 96025559
  PDB-CCD: HU5[PDBj]
  LigandBox: D08876
